Trip11 (MGI:MGI:1924393)
Organism: Mus musculus
Type: Gene Ontology causal activity model

Annotated activities:
- Trip11 acts causally upstream of or within ventricular septum development (results in development of brain) [mutant phenotype: PMID 19112494]
- Trip11 acts causally upstream of or within glycoprotein biosynthetic process [mutant phenotype: PMID 20089971]
- Trip11 acts causally upstream of or within bone development (occurs in skeleton) [mutant phenotype: PMID 20089971]
- Trip11 acts causally upstream of or within Golgi organization (occurs in metanephros; occurs in chondrocyte) [mutant phenotype: PMID 20089971]
- Trip11 acts causally upstream of or within chondrocyte differentiation involved in endochondral bone morphogenesis (occurs in humerus cartilage condensation) [mutant phenotype: PMID 20089971]
- Trip11 acts causally upstream of or within inner ear receptor cell stereocilium organization (occurs in cochlea) [mutant phenotype: PMID 25605782]
- Trip11 has protein binding; input Ift20 [physical interaction: PMID 21307337]
Other statements:
- Trip11 (located in acrosomal membrane (part of spermatid)) [direct assay: PMID 21337470]
- Trip11 (located in cis-Golgi network (part of spermatid)) [direct assay: PMID 21337470]
- Trip11 (located in inner acrosomal membrane) [sequence orthology: GO_REF:0000008]
- Trip11 (located in outer acrosomal membrane) [sequence orthology: GO_REF:0000008]